Reaction: octadecanoyl-CoA (MNXM1104352) + 3 (S)-methylmalonyl-CoA (MNXM1107904) + a holo mycolipanoic acid synthase (MNXM162917) + 9 H(+) (MNXM1) + 6 NADPH (MNXM738702) = 3 CO2 (MNXM13) + C27-mycolipanoyl-[mycolipanoic acid synthase] (MNXM164623) + 6 NADP(+) (MNXM5) + 4 CoA (MNXM727276) + 3 H2O (WATER)
Mass and charge balanced.
Compounds:
- octadecanoyl-CoA (MNXM1104352; chebi:57394), C39H66N7O17P3S, charge -4, SMILES CCCCCCCCCCCCCCCCCC(=O)SCCNC(=O)CCNC(=O)[C@H](O)C(C)(C)COP(=O)([O-])OP(=O)([O-])OC[C@H]1O[C@@H](N2C=NC3=C2N=CN=C3N)[C@H](O)[C@@H]1OP(=O)([O-])[O-]
- (S)-methylmalonyl-CoA (MNXM1107904; chebi:57327), C25H35N7O19P3S, charge -5, SMILES C[C@@H](C(=O)[O-])C(=O)SCCNC(=O)CCNC(=O)[C@H](O)C(C)(C)COP(=O)([O-])OP(=O)([O-])OC[C@H]1O[C@@H](N2C=NC3=C2N=CN=C3N)[C@H](O)[C@@H]1OP(=O)([O-])[O-]
- a holo mycolipanoic acid synthase (MNXM162917; metacycM:MSL3), C14H25N3O8PS*2, charge -1, SMILES [*]N[C@@H](COP(=O)([O-])OCC(C)(C)[C@@H](O)C(=O)NCCC(=O)NCCS)C([*])=O
- H(+) (MNXM1; mnx:PROTON), H, charge 1, SMILES [H+]
- NADPH (MNXM738702; chebi:57783), C21H26N7O17P3, charge -4, SMILES NC(=O)C1=CN([C@@H]2O[C@H](COP(=O)([O-])OP(=O)([O-])OC[C@H]3O[C@@H](N4C=NC5=C4N=CN=C5N)[C@H](OP(=O)([O-])[O-])[C@@H]3O)[C@@H](O)[C@H]2O)C=CC1
- CO2 (MNXM13; chebi:16526), CO2, charge 0, SMILES O=C=O
- C27-mycolipanoyl-[mycolipanoic acid synthase] (MNXM164623; metacycM:C27-Mycolipanoyl-MSL3), C41H77N3O9PS*2, charge -1, SMILES [*]N[C@@H](COP(=O)([O-])OCC(C)(C)[C@@H](O)C(=O)NCCC(=O)NCCSC(=O)[C@@H](C)C[C@@H](C)C[C@@H](C)CCCCCCCCCCCCCCCCCC)C([*])=O
- NADP(+) (MNXM5; chebi:58349), C21H25N7O17P3, charge -3, SMILES NC(=O)C1=CC=C[N+]([C@@H]2O[C@H](COP(=O)([O-])OP(=O)([O-])OC[C@H]3O[C@@H](N4C=NC5=C4N=CN=C5N)[C@H](OP(=O)([O-])[O-])[C@@H]3O)[C@@H](O)[C@H]2O)=C1
- CoA (MNXM727276; chebi:57287), C21H32N7O16P3S, charge -4, SMILES CC(C)(COP(=O)([O-])OP(=O)([O-])OC[C@H]1O[C@@H](N2C=NC3=C2N=CN=C3N)[C@H](O)[C@@H]1OP(=O)([O-])[O-])[C@@H](O)C(=O)NCCC(=O)NCCS
- H2O (WATER; mnx:WATER), H2O, charge 0, SMILES [H]O[H]

The same reaction in each source database:
- MetaCyc: stearoyl-CoA + 3 (S)-methylmalonyl-CoA + 6 NADPH + 9 H+ + a holo mycolipanoic acid synthase => C27-mycolipanoyl-[mycolipanoic acid synthase] + 4 coenzyme A + 3 CO2 + 6 NADP+ + 3 H2O

Names: mycolipanoate synthase
EC numbers: 2.3.1.252 (mycolipanoate synthase)
Source identifiers: MetaCyc RXN-17186
MetaNetX MNXR120726
